Curated chemical-gene interactions, Comparative Toxicogenomics Database
Organism: organism not stated

The compound results in increased expression of protein:
- TNF (PMID 15371238)

Effects on cell and tissue processes:
- Ascorbic Acid promotes the reaction [the compound results in increased DNA catabolic process] (PMID 7062279)
- the compound affects the reaction [NADP results in increased DNA catabolic process] (PMID 7062279)
- the compound results in increased DNA catabolic process (PMID 7062279)
- CYCS protein inhibits the reaction [the compound results in increased DNA catabolic process] (PMID 7062279)
- Edetic Acid inhibits the reaction [the compound affects the reaction [NADP results in increased DNA catabolic process]] (PMID 7062279)
- Mitomycin promotes the reaction [the compound results in increased DNA catabolic process] (PMID 7062279)
- Nitroblue Tetrazolium inhibits the reaction [the compound results in increased DNA catabolic process] (PMID 7062279)
- Nitrofurantoin promotes the reaction [the compound results in increased DNA catabolic process] (PMID 7062279)
- Paraquat promotes the reaction [the compound results in increased DNA catabolic process] (PMID 7062279)

Compound: Bleomycin (MeSH D001761)
